# SPT10 regulon

Organism: Saccharomyces cerevisiae S288c
Source: YEASTRACT+
Targets: 1803 genes: 0 with DNA binding evidence, 1803 with expression evidence, 0 with both
Sign: positive means that the factor raises the gene's expression

Northern blot - wt vs TF mutant (indirect evidence; Martens 2005, PMID 16291644). Strain S288C. Condition: YPD. Genes negatively regulated (1):
SER3

Microarray analysis - wt vs TF mutant (indirect evidence; Reimand 2010, PMID 20385592). Strain S288c. Condition: YPD medium; mid-log phase. Genes positively regulated (3):
YML101C-A, YML094C-A, YML009W-B

Microarray analysis - wt vs TF mutant (indirect evidence; Reimand 2010, PMID 20385592). Strain S288c. Condition: YPD medium; mid-log phase. Genes negatively regulated (3):
YDR034C-D, YGR161C-D, YDR210C-D

RT-PCR - wt vs TF mutant (indirect evidence; Bernard 2015, PMID 26649943). Strain S288c. Condition: mid-log phase - YPD. Genes negatively regulated (2):
ATG14, ATG32

Western blot - wt vs TF mutant (indirect evidence; Bernard 2015, PMID 26649943). Strain S288c. Condition: mid-log phase - YPD. Genes negatively regulated (2):
ATG9, ATG8

Beta-gal - wt vs TF mutant (indirect evidence; PMID 40816512). Strain BY4743. Condition: YPD medium + 0.2M CaCl2 (calcium stress). Genes positively regulated (1):
CMK2

Microarray analysis - WT vs TF Deletion (indirect evidence; Reimand 2010, PMID 20385592). Strain BY4741; S288C; R1158. Condition: Standard YPD conditions Dataset ewxtracted from The Longhorn Array Database (LAD). Transcription factor gene deletion. Genes negatively regulated (579):
PAU8, YAL065C, YAL064W-B, VID24, YBR116C, ATG42, SSE2, DTR1, PCS60, VVS1, PAU24, KAR4, KTA1, YCL042W, GLK1, ATG22, ADY2, CWH43, YCR018C-A, FIG2, MSH3, YCR102C, PAU3, AAD3, BRE4,
STF1, PCL2, YDL124W, SNA4, KIN28, DUN1, RXT3, YDL038C, GPM2, PST2, YDR034C-A, CPP3, SED1, YDR124W, FIN1, SDH4, SLY1, CAB5, YDR239C, BUD26, CHL4, YAP6, DPL1, GIC2, HIM1,
YDR340W, MOR1, MUS81, DIT2, GPI19, TSA2, PEX29, FIT1, IRC4, PAU10, HAT2, PAU2, RIP1, GLC3, MNN1, KRE29, SER3, AST2, YER138W-A, RPH1, YER181C, YRF1-2, YFL063W, COS4, DDI3,
SNO3, SNZ3, THI5, AAD16, AAD6, AQY3, AGX1, CAK1, PAU5, HSP12, YFL012W, FAB1, SAP155, MRX20, COS12, PAU11, ZRT1, MPT5, ROG1, CEG1, GPG1, VPS73, YGL052W, MST27, AGA2,
MSB2, UGA1, GSC2, CTT1, NOP7, VMA21, YGR122C-A, FHN1, THI4, YGR153W, CRH1, TRX2, RTA1, LSC2, GND2, YGR290W, PAU12, COS6, COS8, ARN2, PAU13, DFP4, VMR1, RIM4, DUR3,
ERG7, RTC3, KIC1, YHR112C, ANS1, SPS100, YHR145C, YHR180W, MDM31, SMN1, CRG1, FLO5, YHR212C, YHR213W, YHR214W, YHR214W-A, YHR217C, PAU14, CSS1, YIL165C, NIT1, GUT2, AXL2, XBP1, SGA1,
HOP1, RNR3, FIS1, YIL060W, YIL059C, YIL055C, ULP2, YIR042C, YIR043C, YIR044C, PAU1, VTH2, CPS1, FMP33, INO1, RNR2, BNA1, ISY1, CBF1, YJR079W, YJR098C, JHD2, DAN1, DAN4, PGU1,
AAD10, THI11, YJR157W, HXT16, SOR1, YKL223W, STE3, YKL177W, YKL162C, RSM22, MCR1, APE1, CWP1, OSI1, YKL070W, MSN4, CSE4, CCE1, YKR012C, PRY2, YKR015C, PLN1, FMP46, HFL1, ECM4,
PCK1, YLL066C, PAU18, UBI4, MLH2, PAU23, NFG1, EMA19, MNL2, PET309, XYL2, RAX2, GAA1, SUL2, YLR112W, DCN1, PUT1, GID11, YLR152C, ASP3-1, YLR156W, ASP3-2, YLR159W, YLR161W, TAG1,
IDP2, TFS1, ATG26, HRD3, CPR6, YLR217W, YLR225C, THI7, VPS34, RCK2, SYM1, YLR252W, YLR255C, HAP1, GSY2, RED1, BOP2, DCS1, CMG1, PIG1, ECI1, YLR297W, ECM38, EXG1, CDA1,
ATG39, SPH1, TAD3, YLR317W, YLR326W, TMA10, REC102, YLR334C, SPO77, FKS1, GAS2, YLR345W, LUG1, ATG33, GRX8, MDM30, FBP1, CTR3, YLR416C, SPP382, SEC39, ECM7, GMC2, LEU3, RIF2,
FMP27, YLR460C, PAU4, YLR462W, YLR463C, YLR464W, YLR465C, YRF1-5, COS3, YML131W, MSC1, YML119W, ZDS2, TSL1, YML083C, DAK1, NTE1, HUG1, CYB2, CAT2, YML003W, YMR007W, PLB1, SPO20, MSS1,
RCH1, YMR046W-A, YMR052C-A, STB2, YMR090W, CTF13, SNO1, SNZ1, MTG1, SRT1, PGM2, YKU80, SPG4, PSO2, NDE1, LDO45, LDO16, YMR155W, YMR158C-A, CEP3, ALD3, ALD2, SIP18, YMR181C, YMR187C,
GCV2, SPG5, YMR196W, DML1, FUS2, GAD1, HOR7, SAP30, URA10, PRM15, ATR2, DSS1, PRC1, YME2, UBP15, FKS3, YMR306C-A, SNO4, PAU19, YNL338W, YNL337W, COS1, DDI2, SNZ2, THI12,
AAD14, FIG4, PCL1, WSC2, PRM1, MET2, GOR1, ALP1, LAP3, YTP1, YNL203C, NNR1, YNL195C, YGP1, YNL134C, YNL115C, AQR1, POR1, LAP2, NCE103, YNL034W, YNL018C, PBI2, SPO1, AGA1,
BIO5, BIO3, PUL3, PUL4, YNR064C, YNR066C, YNR071C, HXT17, PAU6, YNR077C, YOL166C, AAD15, BDS1, YOL163W, YOL162W, PAU20, IMA2, HXT11, HPF1, FRE7, GAS4, SMF1, RRI2, YOL106W, ATG34,
ATG19, DDR2, LDS2, GAS5, YOL024W, TOS7, YOL013W-A, PLB3, CSI2, YSP3, DNL4, TIR4, AUS1, YOR013W, YOR019W, DDL1, HMS1, NRT1, DIA2, TGL5, THI72, PEX27, GEP3, SPR2, DSC3,
HER1, MCP1, HES1, OSW1, PAC1, RDL1, YOR292C, YOR302W, CPA1, PDR10, YOR338W, PYK2, ALD4, AMF1, YOR379C, RDR1, FRE3, FIT3, YOR387C, FDH1, YOR389W, HSP33, PAU21, HSP32, YPL278C,
YPL277C, YPL264C, YPL257W, CLN2, ALG5, GRE1, FMP40, GUP2, MLH3, SVS1, PEP4, FRK1, GIP3, YPL136W, RDS2, YPL088W, LEE1, SSN3, ISM1, RMI1, ECM23, NCR1, CIT3, PDH1, YPR002C-A,
HAL1, ICL2, YPR015C, CSR2, NTO1, NVJ2, URN1, GPH1, GDB1, BOL3, FUN19, SNC1, LDS1, ERP2, SSA1, PAU7, PRM9, MST28, SWH1, YAR053W, YAR062W, YAR064W, YAR068W, YBL109W, YBL107W-A,
BNA4, PRX1, RRT1, UTP20, UGA2, YBR013C, GRX7, TOK1, GWT1, SIP4, ARG3, PRY1, YHC3, SDH9, LOH1, YPL276W, FDH2, YAR009C, YDR034C-C, YDR098C-A, YDR170W-A, YDR210C-C, YDR210W-A, YDR316W-A, YDR365W-B,
YDR365W-A, YER138C, YER137C-A, YER159C-A, YGR038C-A, YAR010C, YGR027W-A, YGR109W-A, YGR161C-C, YHL009W-B, YIL171W, YIL080W, YJR027W, YJR028W, YJR026W, YLR035C-A, YLR157C-A, YLR227W-A, YLR256W-A, YLR410W-A, YML040W, YMR045C, YNL284C-A, YNL054W-A, YOL103W-B,
YOL103W-A, HXT12, YOR142W-B, YOR192C-A, YOR343W-B, YOR343W-A, YPL257W-A, YPL257W-B, YPL060C-A, YBL005W-A, YBR012W-A, YBL101W-A, YBR012W-B, YCL020W, YDR261W-A, YFL002W-B, YGR161W-A, YGR161W-B, YHR214C-B, YHR214C-C, YJR029W, YLR410W-B, YML045W-A, YMR046C, YMR050C,
YMR051C, YOR192C-B, YPR158W-B, YIL082W

Microarray analysis - WT vs TF Deletion (indirect evidence; Reimand 2010, PMID 20385592). Strain BY4741; S288C; R1158. Condition: Standard YPD conditions Dataset ewxtracted from The Longhorn Array Database (LAD). Transcription factor gene deletion. Genes positively regulated (1214):
YBR089W, YBR099C, FES1, YMC2, SND3, TEF2, GRS1, OPY1, CKS1, SUP45, TBS1, APD1, RIB7, ICS2, IFA38, ARL1, TYR1, EHT1, RPS6B, GDT1, NTC20, RPS9B, YBR190W, RPL21A, PGI1,
ERV15, YBR220C, GPX2, ISW1, RRT2, HIS7, ARO4, DUT1, TRS20, MIC12, TSC10, SLM6, MRPL37, SSH1, YBR287W, APM3, PHO89, CHA1, APA1, RRP7, ILV6, RVS161, RIM1, RPS14A, ELO2,
RRP43, THR4, PAT1, TUP1, YCR087W, YCR087C-A, YDL241W, AIM6, SSB1, YDL228C, GCS1, NHP2, TRM8, GGC1, ARF1, RPL35A, RPL41A, CCT4, RPL35B, RDI1, RPP1B, VCX1, HNT1, ATG20, RRP42,
GET3, SUB2, RPS16B, RPL13A, RPP1A, RPL31A, BDF2, UBC9, SYO1, RPS29B, SLC1, LHP1, YDL050C, NAT1, PRM7, ARP2, TSC13, NOP1, YRB1, RPL4B, RAD61, DAS2, SES1, RPS11A, KRS1,
HEM12, TPI1, RPS13, IPT1, RRP8, RLI1, GRX3, TVP15, VBA4, TRM1, INO2, SAC6, GIR2, RPA14, YDR157W, HOM2, ACL4, HMO1, ATC1, YDR187C, CCT6, RVB1, YDR209C, TCP1, HTB1,
HTA1, ADK1, RTN1, RKM4, PMP3, RNH202, RRP45, PHM6, NSE3, RTT103, SRP101, PRO1, GPI11, RSC3, TFB1, ASP1, MRPL35, UTP4, YDR327W, GPI8, FCF1, YDR341C, SVF1, PAL1, TRR1,
TRP4, BCP1, SEM1, VPS74, LSM6, RPP2B, ATO3, RPT3, YDR396W, NCB2, HPT1, RPB7, ADE8, RRP17, YDR417C, RPL12B, TIF35, NPL3, RPS17B, RPS18A, GUK1, HEH2, RPL27B, SAM2, DLD3,
RPL12A, VMA8, RAD23, HYP2, BUD16, SNU13, PMP2, PMI40, NTF2, YER010C, SBH2, SRB4, GCD11, SMB1, CHZ1, EDC2, ARB1, SAH1, ERG28, TPA1, HOM3, HIS1, FCY2, RPL34A, HMF1,
FCY21, THO1, VHR2, VTC1, ALD5, RPS24A, GET2, TRP2, MET6, PRS2, UBC6, RPS8B, GLE2, RPL23B, YER119C-A, SCS2, RSP5, NSA2, RPS26B, GLC7, LSM5, SPT15, OXA1, MYG1, PAB1,
BMH1, ISC10, EMP47, SEC53, OTU1, RPL22B, HAC1, CAF16, FRS2, SMX2, VTC2, RPN11, SAD1, GCN20, HIS2, CDC14, RPL2A, RPL29, QCR6, ERJ5, RET2, HXK2, GUS1, ADE57, VRG4,
SDT1, NCS6, YGL199C, YIP4, RPS26A, HUR1, CUP2, YRB30, INO80, ARO2, RPL9A, RPL1B, PCL10, RPS2, PRP43, SNF4, NSA1, MLC1, ARC1, RPL28, YGL102C, YGK1, SRM1, DBP3, RPL7A,
AFT1, RPB9, ERV14, RPT6, RPL24A, RPL30, CKB1, KAP122, ERG4, ERP6, ERG26, EFM5, CUL3, PEX31, MCY1, VMA7, THG1, RPS25A, TIM21, RPL26B, YGR035C, BUD9, YGR054W, MUP1, ADE6,
SPT4, YGR064W, PRP38, PAC10, RPL11B, PDC6, VAS1, RRP46, TEL2, VOA1, SPT6, RPS23A, COG2, PPT1, UTP8, PRE9, LSB1, YGR137W, NAT2, RPL24B, CYS4, NSR1, YGR160W, TIF4631, GTR2,
MRPS35, CLC1, YGR176W, TYS1, HGH1, SKI6, ADE3, SER2, YGR210C, ZPR1, RPS0A, RSM27, YGR219W, MRPL9, YGR228W, YHB1, SDA1, NOP19, PUP2, APL6, MES1, YGR265W, RTT102, RNH70, CAB4,
ZUO1, EFM1, SBP1, RPL8A, GOS1, RPS20, OTU2, PRS3, YAP3, MRP4, LAG1, HSE1, RPL14B, OSH7, GPA1, TIM10, ERG11, TDA3, RPL27A, VPS29, ARD1, DED81, YHR020W, RPS27B, THR1,
VMA16, MSC7, DDE1, INM1, SSZ1, NOP10, GAR1, CDC12, GGA2, EPT1, YHS7, FUR1, IGO2, NSG1, YCK1, SPL2, RPL42B, RPC10, DCD1, CRP1, MRPL6, MPC2, DBP8, NMD3, OYE2,
SVP26, GND1, RPN10, PPX1, RPS4B, BAT1, PHO12, AIM20, UBP7, RRD1, RPL40A, PAN6, CCT2, REV7, RPL16A, FKH1, QDR2, RPI1, HIS5, POR2, HPM1, DPH1, ICE2, KTR7, AIR1,
THS1, SEC28, SER33, RPS24B, RGI2, GPP1, RPL34B, MMF1, AGE2, CBR1, EMC5, TIM44, HIS6, RPL2B, SNL1, EST3, FAA3, EPS1, BET1, CFD1, YIL001W, SGN1, MPH1, DJP1, YIR016W,
SEC11, YVH1, PEX2, RPS14B, RPS22A, BUD19, ATG27, RPL17B, YJL169W, ERG20, RPA34, IDS2, SFH5, RPB4, TIF2, RPS21B, YJL135W, MRS3, LSM1, ALB1, PHO86, ASF1, YJL107C, GSH1, MPS3,
CCT3, VTC4, RPC17, YJL009W, CCT8, SYS1, PRE3, SUI2, SPC1, TMA22, ILV3, MDE1, ANB1, RPA12, CCT5, TOR1, RFC2, HAM1, LIA1, YJR071W, MOG1, STE18, YJR087W, IME1, RPL43B,
RSM7, YJR115W, ILM1, RPS5, YJR124C, ENT3, HOM6, RPS4A, HMS2, BAT2, URA1, YRA2, SAC1, EMC3, ADD66, LOT5, PRS1, RPL17A, YKL169C, PIR1, ELF1, RPS27A, YKL153W, GPM1, DBR1,
RPT1, RPC25, LTV1, MRPL31, PMU1, OAC1, VPH2, YKL118W, RAD27, ABF1, YKL111C, KTI12, AAT1, YKL102C, YPF1, CYT2, MDH1, HOT13, TEF4, VMA5, YKL069W, BLI1, TOA2, TMA19, ASK1,
YKL033W-A, IXR1, YKL030W, MAE1, URA6, MAK11, RAM2, SWD2, ARC19, MRT4, RPL14A, AUR1, MET14, OSH6, RSC4, NTR2, RPC37, GCN3, SHB17, NAP1, TRM2, RPS21A, PAM17, SIS2, AIM29,
RPF2, TVP38, SRP40, RPL40B, MMP1, LDB18, RPL8B, YLL037W, SSA2, HIF1, COX19, DPS1, EMC6, SOF1, PSR1, DRS1, RTT109, NOC3, CMS1, NSE1, PAM18, TEN1, MEU1, SDO1, AAT2,
RPL15A, RSC58, AFB1, YLR041W, TRX1, PDC1, RPS0B, SPT8, SHM2, FRS1, RPL22A, BUD28, PER33, SND2, SPC3, RFU1, RPL10, YLR076C, SIC1, EMP70, ARP6, GIS3, YLR101C, YLR108C, APC2,
DIP2, ZRT2, PDC5, RKM5, DPH6, STM1, RPS31, DPH5, CBF5, YLR179C, SAM1, TOS4, RPL37A, EMG1, HCR1, UPS1, NMT1, PWP1, NOP56, YLR198C, PBA1, SEC13, RSA3, MAP1, RPS28B,
NEJ1, MCM5, NNT1, RPS30A, GCD7, GSP1, HRI1, SFH1, VPS65, RPL38, NMA1, RPS25B, YLR339C, RPP0, RPL26A, DIC1, YLR349W, ILV5, ADE13, RPS22B, ELO3, SEC61, YLR379W, RPS29A, SEI1,
DUS4, RPL31B, UTP21, BER1, URA4, RPN13, CRN1, CNA1, TSR2, DIF1, LSM3, RPS1A, VMA6, RPL6B, FPR4, RSC9, PGA3, TUB3, PHO84, GTR1, ATR1, VAN1, DAT1, URA5, GIM5,
UTP14, PRE8, TUB1, YML082W, CPR3, RPL6A, ERV41, ORC1, RPS1B, SUR7, GSF2, AMD1, RPS18B, RPS17A, APT1, OST6, YML018C, MRPL39, ERG6, GIS4, GLO1, YPT7, PLB2, CLU1, ERG5,
SOK2, UBC7, YMR027W, ARP9, IMP2, MSN2, CCS1, MCM1, ERB1, UBX4, MOT3, ABF2, SEC14, ADH3, NPL6, UTP15, MUB1, LAF1, ILV2, MYO5, ADE17, RPL15B, PKR1, RRB1, RPL13B,
TIF34, SWP1, YMR173W-A, MMT1, SSO2, HSC82, GYL1, YMR193C-A, RPL36A, TOM40, PFK2, ERG12, YMR209C, SKY1, GUA1, FSH2, RPS10B, TRI1, RNH1, RNA1, TAF9, BCH1, RNT1, YHM2, RPL20A,
TIF11, CUE1, RSN1, TMA23, SCS7, DSK2, FCP1, GPI12, AEP2, RIT1, NGL2, HAS1, YMR290W-A, TDA1, GOT1, YMR294W-A, GSR1, LCB1, LIP1, ADE4, ADH2, NIP1, PRE5, DIA1, YMR316C-A,
ADH6, YMR321C, RPD3, KRE1, DAL82, EMW1, RFA2, ZIM17, KRI1, MCK1, MRPS18, YNL303W, RPS19B, RPL18B, PUS4, CAF40, MRPL10, HCH1, CAF120, PDR17, DSL1, FOL1, GIS2, MRPL17, RPA49,
SUI1, ZWF1, CSL4, PDR16, SSU72, ADE12, PPN2, RAP1, VID27, SSB2, SRP1, KAR1, YNL184C, IPI3, RPS3, NOP13, YNL174W, YNL170W, RPL42A, IGO1, CUZ1, YCK2, INN1, RPC31, YNL150W,
YNL146W, AAH1, SRV2, EAF7, FPR1, KRE33, YNL120C, NCS2, RPC19, DBP2, NOP15, YNL109W, YNL108C, MIC27, OCA1, RAS2, RPS7B, RHO2, YNL089C, TCB2, EOS1, IMP4, MLF3, RNH201, TOM7,
RPL16B, RPL9B, SUN4, YDJ1, ARP5, COX5A, COG5, YIP3, YNL043C, BOP3, BCL1, HHT2, HHF2, KTR5, PUB1, PYP1, SIS1, PET8, RLP7, DOM34, VPS27, URK1, PHO91, SMM1, TIM23,
YNR021W, SEC12, BUD17, CPR8, ZNG1, SOL1, ARC35, MRPS12, DBP6, YNR042W, TRM112, BRE5, GRE2, YOL150C, DCP1, PSF3, CTR9, NOP8, RIB4, CDC33, ALR1, RPL25, TRM13, RPS19A, RPL18A,
PAP2, MDY2, ZEO1, TPT1, WRS1, RFC4, TRM10, YPQ1, MSH2, ADH1, BRX1, HST1, APM4, PRS5, GPD2, YOL057W, GPM3, SPE2, YOL050C, NOP12, RPS15, RPP2A, PRE6, YOL036W, OPI10,
TSR4, TAT2, CMK2, YOL014W, HTZ1, RCL1, TOP1, RPB11, PFA4, PHO80, RRP6, UTP23, SLG1, HSP10, CKB2, CUE5, WHI2, TOM6, DBP5, ETT1, NOB1, CKA2, RPL3, MSA1, VPS5,
CDC21, BUD21, RKI1, RPS7A, INP53, GET4, RPS28A, LAS17, RPS30B, SER1, MCA1, BFR1, YOR200W, MRM1, DED1, NOC2, NPT1, RPB10, STE4, SAS5, RFC1, YOR218C, RCN2, RPB8, YOR225W,
ISU2, MKK1, MGE1, RPL33B, DFR1, ABP140, ENV9, TUM1, TMA16, SEC63, CDC31, GCD1, RPN8, YOR263C, DSE3, VPH1, YTM1, CAF20, YOR277C, YOR283W, RPS10A, RRS1, MBF1, BUD7, YOR300W,
RAX1, YOR309C, NOP58, DGK1, RPL20B, PRO2, YOR331C, VMA4, ALA1, RPA43, YOR342C, TYE7, GDS1, SNX3, VTS1, PDE2, PRT1, PRE10, RAD17, RPS12, MRS6, ATF1, YOR385W, FEX1, FEX2,
SAM3, SAM4, DIM1, KEL3, APM1, YAH1, YPL251W, RPL36B, RBD2, HUT1, SRP68, YPL238C, SUI3, RVB2, VMA11, SSO1, FAS2, CET1, RPL1A, SAR1, CBP3, NIP7, SRP72, ETL1, RPL7B,
YPL197C, NAB3, POS5, MRN1, RTC6, RTT10, CBC2, CUP9, MEX67, BEM4, TGS1, ATG5, NOP53, KES1, POC4, RPL33A, YPL142C, RPL5, TAF14, TBF1, HHO1, IDI1, PEX25, SYH1, INA17,
MGR2, SEC62, NOG1, GLR1, RPS6A, BRO1, SEN54, RPS9A, RPL21B, YPL071C, VPS28, TIM50, MNN9, CAM1, EGD1, SVL3, PHO85, TRM44, ERG10, MET12, VTC3, SWI1, SUT2, CMR3, TIF6,
EAF3, HTS1, GLN1, VMA13, TIF5, RPL43A, YPR044C, TAH18, YPR050C, MAK3, NHP6A, YPR053C, YMC1, YPR059C, ARO7, FCY1, ISA2, SPE3, NOT5, TKL1, SYT1, ISR1, RPN7, CTR1, TOM5,
CTF4, YPR136C, RRP9, MEP3, TIF3, RHO1, PRP4, ECM1, AIM2, RBG1, SYN8, EFB1, NUP60, ERP1, SWD1, RFA1, ADE1, KIN3, PHO11, RPL32, MAP2, MRP21, RPL23A, YBL077W, RPS8A,
PRS4, PIN4, SEC17, FUI1, ERD2, RIB1, HEK2, YBL028C, RPL19B, LSM2, NCL1, SCT1, LDB7, HTA2, HTB2, NTH2, RCR1, HHF1, HHT1, CPP1, OLA1, YPK3, RPL4A, RPS11B, RFS1,
ORC2, TRM7, RPL19A, RFC5, ICS3, APQ13, MRPL8, LOG1, GYP6, YBR219C, LYS20, IMP21, YER087C-A, YLL044W

Systematic name: YJL127C
Product: Spt10p
